Reaction: alpha-D-galactose 6-phosphate = D-tagatofuranose 6-phosphate + 2 H(+)
Mass and charge balanced.
Compounds:
- alpha-D-galactose 6-phosphate (MNXM1103987; chebi:47944), C6H13O9P, charge 0, SMILES O=P(O)(O)OC[C@H]1O[C@H](O)[C@H](O)[C@@H](O)[C@H]1O
- D-tagatofuranose 6-phosphate (MNXM1107945; chebi:58695), C6H11O9P, charge -2, SMILES O=P([O-])([O-])OC[C@H]1OC(O)(CO)[C@@H](O)[C@H]1O
- H(+) (MNXM1; mnx:PROTON), H, charge 1, SMILES [H+]

The same reaction in each source database:
- KEGG: D-Galactose 6-phosphate <=> D-Tagatose 6-phosphate
- MetaCyc: D-galactopyranose 6-phosphate <=> D-tagatofuranose 6-phosphate
- SABIO-RK: D-Galactose 6-phosphate = D-Tagatose 6-phosphate
- ModelSEED: 6-Phospho-D-galactose = D-Tagatose 6-phosphate

Names: D-galactose 6-phosphate ketol-isomerase; D-Galactose 6-phosphate ketol-isomerase; D-galactose-6-phosphate aldose-ketose-isomerase; R03240; galactose 6-phosphate isomerase; galactose-6-phosphate isomerase
EC numbers: 5.3.1.26 (galactose-6-phosphate isomerase)
Source identifiers: KEGG R03240, MetaCyc LACTOSE-6-PHOSPHATE-ISOMERASE-RXN, SABIO-RK 559, ModelSEED rxn02318
MetaNetX MNXR189145
